MNXR145440: Lipoate exchange

Reaction: (R)-lipoate [side 1] = (R)-lipoate [side 2]
Mass and charge balanced. Transport between compartments.
Compounds:
- (R)-lipoate (MNXM1371179; chebi:83088), C8H13O2S2, charge -1, SMILES O=C([O-])CCCC[C@@H]1CCSS1

The same reaction in each source database:
- BiGG EX_lipoate_e (Lipoate exchange): Lipoate [model boundary] = Lipoate [extracellular]
- BiGG EX_lipt_e (Lipoate exchange): Lipoate C8H13O2S2 [model boundary] = Lipoate C8H13O2S2 [extracellular]
- BiGG LIPOt (Lipoate transport): Lipoate [cytosol] = Lipoate [extracellular]
- BiGG LIPOtex (Lipoate transport via diffusion (extracellular to periplasm)): Lipoate [periplasm] = Lipoate [extracellular]
- BiGG LIPOtm (Lipoate transport(mitochondrial)): Lipoate [mitochondrion] = Lipoate [cytosol]
- MetaCyc TRANS-RXN0-278: (R)-lipoate [outside] => (R)-lipoate [inside]
- Rhea 29755: (R)-lipoate(in) = (R)-lipoate(out)
- ModelSEED rxn29146 (TRANS-RXN0-278.cp): (R)-Lipoic acid [outside] = (R)-Lipoic acid [inside]
